Pterin and monoamine metabolism
LC-MS/MS Analysis of Cerebrospinal Fluid Metabolites in the Pterin Biosynthetic Pathway. Erland Arning, et al. JIMD Rep. 2016;29:1-9. PMC5059177, F1

Pterin and monoamine metabolism. Abbreviations: GTP guanosine triphosphate, GTPCH GTP cyclohydrolase, PTPS 6-pyruvoyl-tetrahydropterin synthase, SR sepiapterin reductase, BH4 (6R,S)-5,6,7,8-tetrahydrobiopterin, BH2 7,8-dihydrobiopterin, DHPR dihydropteridine reductase, PCD pterin-4-α-carbinolamine dehydratase, CR carbonyl reductase, DHFR dihydrofolate reductase, qBH2 quinine-dihydrobiopterin, TH tyrosine hydroxylase, TPH tryptophan hydroxylase, PAH phenylalanine hydroxylase, AADC aromatic amino acid decarboxylase, L-DOPA L-3,4-dihydroxyphenylalanine, 5-HTP 5-hydroxytryptophan, 3-OMD 3-o-methyldopa, DA dopamine, 5-HT serotonin, HVA homovanillic acid, 5-HIAA 5-hydroxyindoleacetic acid

Automatic matches of the figure's words to Homo sapiens gene names (unchecked): DHFR, PAH, TH
